Organism: Vibrio vulnificus (strain CMCP6)

Sub-pathway: N(1)-(5-phospho-D-ribosyl)glycinamide from 5-phospho-alpha-D-ribose 1-diphosphate
Step 2 of 2: Phosphoribosylamine--glycine ligase, gene purD (VV1_1226), UniProt Q8DD07, EC 6.3.4.13
  5-phospho-beta-D-ribosylamine + glycine + ATP = N(1)-(5-phospho-beta-D-ribosyl)glycinamide + ADP + phosphate + H(+) [RHEA:17453]
  Cofactors: Mg(2+), Mn(2+)
  Evidence for the pathway: by sequence model

Sub-pathway: N(2)-formyl-N(1)-(5-phospho-D-ribosyl)glycinamide from N(1)-(5-phospho-D-ribosyl)glycinamide (formate route)
Step 1 of 1: Formate-dependent phosphoribosylglycinamide formyltransferase, gene purT (VV1_2378), UniProt Q8DA32, EC 6.3.1.21
  N(1)-(5-phospho-beta-D-ribosyl)glycinamide + formate + ATP => N(2)-formyl-N(1)-(5-phospho-beta-D-ribosyl)glycinamide + ADP + phosphate + H(+) [RHEA:24829]
  Function: Involved in the de novo purine biosynthesis. Catalyzes the transfer of formate to 5-phospho-ribosyl-glycinamide (GAR), producing 5-phospho-ribosyl-N-formylglycinamide (FGAR). Formate is provided by PurU via hydrolysis of 10-formyl-tetrahydrofolate.
  Evidence for the pathway: by sequence model

Sub-pathway: 5-amino-1-(5-phospho-D-ribosyl)imidazole from N(2)-formyl-N(1)-(5-phospho-D-ribosyl)glycinamide
Step 1 of 2: Phosphoribosylformylglycinamidine synthase, gene purL (VV1_0340), UniProt Q8DF81, EC 6.3.5.3
  N(2)-formyl-N(1)-(5-phospho-beta-D-ribosyl)glycinamide + L-glutamine + ATP + H2O = 2-formamido-N(1)-(5-O-phospho-beta-D-ribosyl)acetamidine + L-glutamate + ADP + phosphate + H(+) [RHEA:17129]
  Location: Cytoplasm
  Function: Phosphoribosylformylglycinamidine synthase involved in the purines biosynthetic pathway. Catalyzes the ATP-dependent conversion of formylglycinamide ribonucleotide (FGAR) and glutamine to yield formylglycinamidine ribonucleotide (FGAM) and glutamate.
  Evidence for the pathway: by sequence model
Step 2 of 2: Phosphoribosylformylglycinamidine cyclo-ligase, gene purM (VV1_1900), UniProt Q8DBC2, EC 6.3.3.1
  2-formamido-N(1)-(5-O-phospho-beta-D-ribosyl)acetamidine + ATP = 5-amino-1-(5-phospho-beta-D-ribosyl)imidazole + ADP + phosphate + H(+) [RHEA:23032]
  Location: Cytoplasm
  Evidence for the pathway: by sequence model

Sub-pathway: 5-amino-1-(5-phospho-D-ribosyl)imidazole-4-carboxylate from 5-amino-1-(5-phospho-D-ribosyl)imidazole (N5-CAIR route)
Step 1 of 2: N5-carboxyaminoimidazole ribonucleotide synthase, gene purK (VV1_1053), UniProt Q8DDD8, EC 6.3.4.18
  5-amino-1-(5-phospho-beta-D-ribosyl)imidazole + hydrogencarbonate + ATP = 5-carboxyamino-1-(5-phospho-D-ribosyl)imidazole + ADP + phosphate + 2 H(+) [RHEA:19317]
  Function: Catalyzes the ATP-dependent conversion of 5-aminoimidazole ribonucleotide (AIR) and HCO(3)(-) to N5-carboxyaminoimidazole ribonucleotide (N5-CAIR).
  Evidence for the pathway: by sequence model
Step 2 of 2: N5-carboxyaminoimidazole ribonucleotide mutase, gene purE (VV1_1054), UniProt Q8DDD7, EC 5.4.99.18
  5-carboxyamino-1-(5-phospho-D-ribosyl)imidazole + H(+) = 5-amino-1-(5-phospho-D-ribosyl)imidazole-4-carboxylate [RHEA:13193]
  Evidence for the pathway: by sequence model

Sub-pathway: 5-amino-1-(5-phospho-D-ribosyl)imidazole-4-carboxamide from 5-amino-1-(5-phospho-D-ribosyl)imidazole-4-carboxylate
Step 1 of 2: Phosphoribosylaminoimidazole-succinocarboxamide synthase, gene purC (VV1_2797), UniProt Q8D915, EC 6.3.2.6
  5-amino-1-(5-phospho-D-ribosyl)imidazole-4-carboxylate + L-aspartate + ATP = (2S)-2-[5-amino-1-(5-phospho-beta-D-ribosyl)imidazole-4-carboxamido]succinate + ADP + phosphate + 2 H(+) [RHEA:22628]
  Evidence for the pathway: by sequence model

Sub-pathway: 5-formamido-1-(5-phospho-D-ribosyl)imidazole-4-carboxamide from 5-amino-1-(5-phospho-D-ribosyl)imidazole-4-carboxamide (10-formyl THF route)
Step 1 of 1: Bifunctional purine biosynthesis protein PurH, gene purH (VV1_1227), UniProt Q8DD06, EC 2.1.2.3, 3.5.4.10
  (6R)-10-formyltetrahydrofolate + 5-amino-1-(5-phospho-beta-D-ribosyl)imidazole-4-carboxamide = 5-formamido-1-(5-phospho-D-ribosyl)imidazole-4-carboxamide + (6S)-5,6,7,8-tetrahydrofolate [RHEA:22192]
  IMP + H2O = 5-formamido-1-(5-phospho-D-ribosyl)imidazole-4-carboxamide [RHEA:18445]
  Evidence for the pathway: by sequence model

Sub-pathway: IMP from 5-formamido-1-(5-phospho-D-ribosyl)imidazole-4-carboxamide
Step 1 of 1: Bifunctional purine biosynthesis protein PurH, gene purH (VV1_1227), UniProt Q8DD06, EC 2.1.2.3, 3.5.4.10
  (6R)-10-formyltetrahydrofolate + 5-amino-1-(5-phospho-beta-D-ribosyl)imidazole-4-carboxamide = 5-formamido-1-(5-phospho-D-ribosyl)imidazole-4-carboxamide + (6S)-5,6,7,8-tetrahydrofolate [RHEA:22192]
  IMP + H2O = 5-formamido-1-(5-phospho-D-ribosyl)imidazole-4-carboxamide [RHEA:18445]
  Evidence for the pathway: by sequence model

Pathway: IMP biosynthesis via de novo pathway (purine metabolism) in Vibrio vulnificus (strain CMCP6).
